Relations of Homo sapiens RABEPK in Comparative Toxicogenomics Database, through Pathway Commons
This database curates links between chemicals and genes. Its gene-to-gene pairs are inferred by rule, often only because both genes are linked to the same chemical, so the cited papers may not show a direct effect.

RABEPK has its state changed by OGA.
RABEPK is affected by (-)-epigallocatechin 3-gallate [PMID 18851785]; 17beta-estradiol [PMID 31614463]; 2-methylcholine [PMID 21179406]; CGP 52608 [PMID 28238834]; O-methyleugenol [PMID 32234424]; all-trans-retinoic acid [PMID 16788091, 33167477]; benzo[a]pyrene [PMID 32234424]; bisphenol A [PMID 25047013]; cadmium dichloride [PMID 26472689]; cobalt dichloride [PMID 19376846]; copper(II) sulfate [PMID 19549813]; cyclosporin A [PMID 25562108]; disodium selenite [PMID 18175754]; enzyme inhibitor [PMID 23301498]; ethyl methanesulfonate [PMID 23649840]; genistein [PMID 23019147]; ivermectin [PMID 32959892]; lamivudine [PMID 15784690]; methyl methanesulfonate [PMID 23649840]; paracetamol [PMID 29067470]; quercetin [PMID 21632981]; silicon dioxide [PMID 25895662]; urethane [PMID 28818685]; valproic acid [PMID 25979313]; zidovudine [PMID 15784690].
RABEPK is in a complex with RORA.